# C5x-C6a:N1y+*-*+O6a:C1x+O5x-C1b+O6a; N1y-N1x:C5x-*:C1y+C1y-C1y+C1y
KEGG reaction class RC03195 (atom-type changes at the reaction centre, the different atoms and the matched atoms)

[Substrate-product pairs]
- (2S,5S)-trans-Carboxymethylproline / (3S,5S)-Carbapenam-3-carboxylic acid

[Reactions]
- ATP + (2S,5S)-trans-Carboxymethylproline <=> AMP + Diphosphate + (3S,5S)-Carbapenam-3-carboxylic acid (R10556)

[Pathways]
- Carbapenem biosynthesis (rn00332)
- Metabolic pathways (rn01100)
- Biosynthesis of secondary metabolites (rn01110)

[Orthologs]
- carbapenam-3-carboxylate synthase [EC:6.3.3.6] (K18316)
- carbapenam-3-carboxylate synthase [EC:6.3.3.6] (K18582)
